Reaction: 2 Na(+) [side 1] + chloride [side 1] + L-methionine [side 1] = 2 Na(+) [side 2] + chloride [side 2] + L-methionine [side 2]
Mass and charge balanced. Transport between compartments.
Compounds:
- Na(+) (MNXM27; chebi:29101), Na, charge 1, SMILES [Na+]
- chloride (MNXM735978; chebi:17996), Cl, charge -1, SMILES [Cl-]
- L-methionine (MNXM738804; chebi:57844), C5H11NO2S, charge 0, SMILES CSCC[C@H]([NH3+])C(=O)[O-]

The same reaction in each source database:
- BiGG: Chloride [cytosol] + L-Methionine [cytosol] + 2 Sodium [cytosol] = Chloride [extracellular] + L-Methionine [extracellular] + 2 Sodium [extracellular]
- Rhea: L-methionine(out) + chloride(out) + 2 Na(+)(out) = L-methionine(in) + chloride(in) + 2 Na(+)(in)
- VMH: 2 Sodium [extracellular] + Chloride [extracellular] + L-methionine [extracellular] => 2 Sodium [cytosol] + L-methionine [cytosol] + Chloride [cytosol]

Names: Transport of L-Methionine into the intestinal cells by ATB0 transporter

Source identifiers: BiGG METATB0tc, Rhea 71303, VMH METATB0tc
MetaNetX MNXR101471
